# S 1033
KEGG compound C15450
Also called: (5Z,9alpha,11alpha,13E)-9,11-Dihydroxyprosta-5,13-dien-1-oic acid monosodium salt

[Properties]
* Formula: C20H33O4. Na
* Exact mass: 360.2277
* Mol weight: 360.46

[Pathways]
* Prostaglandins (map07035)

[Cross-references]
* PubChem: 17396447
* ChEBI: 79948
* NIKKAJI: J609.496A
